Pathway: lipid IV(A) biosynthesis
Organism: Burkholderia pseudomallei (strain 668)

Class: Glycolipid biosynthesis

Sub-pathway: lipid IV(A) from (3R)-3-hydroxytetradecanoyl-[acyl-carrier-protein] and UDP-N-acetyl-alpha-D-glucosamine
Step 1 of 6: Acyl-[acyl-carrier-protein]--UDP-N-acetylglucosamine O-acyltransferase, gene lpxA (BURPS668_2424), UniProt A3NAT5, EC 2.3.1.129
  a (3R)-hydroxyacyl-[ACP] + UDP-N-acetyl-alpha-D-glucosamine = a UDP-3-O-[(3R)-3-hydroxyacyl]-N-acetyl-alpha-D-glucosamine + holo-[ACP] [RHEA:67812]
  Location: Cytoplasm
  Function: Involved in the biosynthesis of lipid A, a phosphorylated glycolipid that anchors the lipopolysaccharide to the outer membrane of the cell.
  Evidence for the pathway: by sequence model
Step 2 of 6: UDP-3-O-acyl-N-acetylglucosamine deacetylase, gene lpxC (BURPS668_3517), UniProt A3NDV6, EC 3.5.1.108
  a UDP-3-O-[(3R)-3-hydroxyacyl]-N-acetyl-alpha-D-glucosamine + H2O = a UDP-3-O-[(3R)-3-hydroxyacyl]-alpha-D-glucosamine + acetate [RHEA:67816]
  Cofactors: Zn(2+)
  Evidence for the pathway: by sequence model
